# IGF2BP3 (insulin like growth factor 2 mRNA binding protein 3)

Organism: Homo sapiens
Source: PhosphoSitePlus regulatory sites

Modified sites with a known effect (2):
- K213 ubiquitylation: FVGAIIGkEGATIRN | domain KH_1 | function: ubiquitination | process: carcinogenesis, induced; cell growth, induced | PMID 37877353
- K294 ubiquitylation: FVGRLIGkEGRNLKK | domain KH_1 | function: molecular association, regulation; ubiquitination | PMID 38565547

Protein type: RNA-binding; Spliceosome; Translation
UniProt: O00425
